Repulsive guidance molecule B inhibits metastasis and is associated with decreased mortality in non-small cell lung cancer
Repulsive guidance molecule B inhibits metastasis and is associated with decreased mortality in non-small cell lung cancer. Jin Li, et al. Oncotarget. 2016 Mar 29;7(13):15678-15689. PMC4941269, F4

Knockdown of RGMs facilitates BMP signaling through the Smad1/5/8 pathway and partly through Smad2/3. The MAPK-JNK pathway is inhibited thereby mediating the expression of BMP downstream genes. FAK/paxillin is induced by BMP through Smad1/5/8 and TGF-β through Smad2/3. It also interacts with components of the ERK1/2 pathway []. Expression of focal adhesion proteins is primarily stimulated by activation of Smad1/5/8 and partially by Smad2/3 in the absence of RGMB, which leads to increased cell adhesion in breast cancer. Snai1 can be induced by TGF-β through Smad2/3 []. Regulation of Snai1 is also associated with Smad1/5/8 activation after RGMB knockdown, which induces EMT. ID-1 is upregulated or downregulated by TGF-β via Smad2/3, depending on the phase [, ], and it can also be activated by BMPs through Smad1/5/8 and the PI3K/Akt pathway [–]. Knockdown of RGMs in prostate cancer cells has been shown to result in upregulation of ID-1 primarily through Smad2/3, which may promote cell proliferation [], migration [], and adhesion []. Knockdown of RGMB suppressed expression and activation of caspase-3 (executes the cell apoptotic program) and reduced c-Myc expression, which may also be involved in the regulation of cell death. Binding of RGMs to neogenin may trigger different pathways that mediate neuronal growth, differentiation, and iron metabolism [–]. RGMB binds PD-L2, which promotes respiratory immunity independent of another PD-L2 receptor, PD-1, which inhibits antitumor immunity [].

Text mining of the figure suggests these Homo sapiens genes: RHOA, CRK, BED, BAD, ID1, SNAI1
